Ortholog: mRNA m6A methyltransferase catalytic subunit
KEGG ortholog K05925
Symbol: METTL3
EC: 2.1.1.348

## Reactions catalysed
  S-Adenosyl-L-methionine + Adenine in mRNA <=> S-Adenosyl-L-homocysteine + N6-Methyladenine in mRNA (R12011)

## Functional classification
  KEGG Orthology (KO) > Brite Hierarchies > Protein families: genetic information processing > Messenger RNA biogenesis
  Enzymes > 2. Transferases > 2.1  Transferring one-carbon groups > 2.1.1  Methyltransferases > 2.1.1.348  mRNA m6A methyltransferase
  Messenger RNA biogenesis > Eukaryotic type > mRNA processing factors > 3' end processing > N6-methyltransferase complex

## Genes in model organisms
  Homo sapiens (human): METTL3
  Mus musculus (house mouse): Mettl3
  Drosophila melanogaster (fruit fly): Mettl3
  Saccharomyces cerevisiae (budding yeast): IME4
  Arabidopsis thaliana (thale cress): MTA
  Rattus norvegicus (rat): Mettl3
  Danio rerio (zebrafish): mettl3
  Oryza sativa japonica (Japanese rice): 4330284

## Cross-references
  GO: 0001734

## References
  Fustin JM et al. RNA-methylation-dependent RNA processing controls the speed of the circadian clock. Cell 155:793-806 (2013) doi:10.1016/j.cell.2013.10.026
  Liu J et al. A METTL3-METTL14 complex mediates mammalian nuclear RNA N6-adenosine methylation. Nat Chem Biol 10:93-5 (2014) doi:10.1038/nchembio.1432
